Type: protein
Organism: Homo sapiens

Curated causal relations that act on it:
1. Ub:E1 (UBA1 substrate) (complex: UBA1, Ubiquitin) up-regulates the activity of [this protein] by ubiquitination.
  Evidence (PMID 34199813; Homo sapiens): The ubiquitination process is mediated sequentially by three classes of enzymes consisting of a Ub-activating enzyme E1, a Ub-conjugating enzyme E2, and a Ub ligase E3. Ub is first activated by E1 in an adenosine 5′-triphosphate (ATP)-dependent manner t
2. Ub:E1 (UBA6 substrate) (complex: UBA6, Ubiquitin) up-regulates the activity of [this protein] by ubiquitination.
  Evidence (PMID 34199813; Homo sapiens): The ubiquitination process is mediated sequentially by three classes of enzymes consisting of a Ub-activating enzyme E1, a Ub-conjugating enzyme E2, and a Ub ligase E3. Ub is first activated by E1 in an adenosine 5′-triphosphate (ATP)-dependent manner t

Regulated entity: UBE2NL
Identifier: Q5JXB2
Protein name: Putative ubiquitin-conjugating enzyme E2 N-like